# PCL5

Organism: Saccharomyces cerevisiae
Source: iPTMnet
Note: the organism is that of the substrates

Substrates (phosphorylation sites) (1):
- GCN4 (amino acid starvation-responsive transcription factor GCN4): T105 (PhosphoGRID); T165 (PhosphoGRID); PMID 11331604, 12101234, 10712509
